2-LYSOPHOSPHATIDYLETHANOLAMINES (cpd21878) in ModelSEED biochemistry

formula C6H13NO7PR, charge 0; SMILES *C(=O)OC[C@@H](O)COP(=O)([O-])OCC[NH3+]

Synonyms: L-2-lyso-phosphatidyl-ethanolamine; a 1-acyl-2-lyso-phosphatidylethanolamine; a 2-lysophosphatidylethanolamine

MetaCyc 2-LYSOPHOSPHATIDYLETHANOLAMINES

Formed in:
- H2O + L-1-PHOSPHATIDYL-ETHANOLAMINE <=> 2-LYSOPHOSPHATIDYLETHANOLAMINES + Fatty-Acids (rxn26450, EC 3.1.1.4)
Consumed in:
- H2O + 2-LYSOPHOSPHATIDYLETHANOLAMINES <=> Glycerophosphoethanolamine + Carboxylates (rxn45005)